Class: transporter

Ligands:
1. [14C]acetylCoA (binding, non-selective; human)

Target: AcetylCoA transporter
Family: SLC33 acetylCoA transporter
Genes: human SLC33A1; mouse Slc33a1; rat Slc33a1